2,3,3',4,4'-pentachlorobiphenyl
Mus musculus, Comparative Toxicogenomics Database, MeSH C067940

2,3,3',4,4'-pentachlorobiphenyl results in increased activity of protein:
- Cyp1a1, Cyp1a2 (PMID 10986007)
- Ahr (PMID 20435555)
- Nr1i3 (PMID 19746742)

2,3,3',4,4'-pentachlorobiphenyl results in increased expression of mRNA:
- Cyp1a1 (PMID 16750337)

Interactions in context:
- 2,3,3',4,4'-pentachlorobiphenyl affects the reaction [Tetrachlorodibenzodioxin results in increased activity of AHR protein] (PMID 20435555)
- 2,3,3',4,4'-pentachlorobiphenyl promotes the reaction [AHR protein results in increased expression of CYP1A2] (PMID 20961953)
- [3,4,3',4'-tetrachlorobiphenyl co-treated with 3,4,5,3',4'-pentachlorobiphenyl co-treated with 3,4,5,3',4',5'-hexachlorobiphenyl co-treated with 2,3,3',4,4'-pentachlorobiphenyl co-treated with 2,3',4,4',5-pentachlorobiphenyl co-treated with 2,2',3',4,4',5-hexachlorobiphenyl co-treated with 2,4,5,2',4',5'-hexachlorobiphenyl co-treated with PCB 180] promotes the reaction [AHR protein results in increased expression of CYP1A2 mRNA] (PMID 20961953)
- [AHR protein co-treated with CYP1A2 protein] affects the susceptibility to [3,4,3',4'-tetrachlorobiphenyl co-treated with 3,4,5,3',4'-pentachlorobiphenyl co-treated with 3,4,5,3',4',5'-hexachlorobiphenyl co-treated with 2,3,3',4,4'-pentachlorobiphenyl co-treated with 2,3',4,4',5-pentachlorobiphenyl co-treated with 2,2',3',4,4',5-hexachlorobiphenyl co-treated with 2,4,5,2',4',5'-hexachlorobiphenyl co-treated with PCB 180] (PMID 20961953)
- 2,3,3',4,4'-pentachlorobiphenyl inhibits the reaction [Tetrachlorodibenzodioxin results in increased activity of CYP1A1 protein] (PMID 16750337)
- 2,3,3',4,4'-pentachlorobiphenyl inhibits the reaction [Tetrachlorodibenzodioxin results in increased expression of CYP1A1 mRNA] (PMID 16750337)
- CYP1A2 results in decreased susceptibility to 2,3,3',4,4'-pentachlorobiphenyl (PMID 21571617)
- 2,3,3',4,4'-pentachlorobiphenyl inhibits the reaction [Androstenols results in decreased activity of NR1I3 protein] (PMID 19746742)
